Over- and under-expressed genes are enriched in the human cell cycle pathway
Elucidation of Novel Therapeutic Targets for Breast Cancer with ESR1-CCDC170 Fusion. Jae Heon Jeong, et al. J Clin Med. 2021 Feb;10(4):582. PMC7913953, F3

Over- and under-expressed genes are enriched in the human cell cycle pathway. The KEGG pathway map for the human cell cycle signaling pathway, has04110, was visualized using the KEGG mapper. Among the pathways, p53 and ATR/ATM shared a significant correlation with the identified genes. Genes associated with the p53 signaling pathway are boxed in yellow, ATR/ATM in orange, and common denominators for both pathways in purple.

Candidate Homo sapiens genes, from OCR of the figure and alias matching: SMC3, STAG1, STAG2, SMAD4, MDM2, SKP2, CDC20, BUB1, PCNA, CDK7, CDK2, PLK1, CDC6, MYT1, DBF4, INS
